# mitogen-activated protein kinase kinase kinase kinase 2
Class: enzyme
Family: KHS subfamily
Genes: human MAP4K2; mouse Map4k2; rat Map4k2

Ligands:
- BAY 61-3606 (inhibitor, inhibition; pIC50 7.9; human; PMID 22815993)
- NG-25 (inhibitor, inhibition, non-selective; pIC50 7.7; human; PMID 25075558)
- belizatinib (inhibitor, inhibition; pKd 8.0; human; PMID 22734674)